Longevity Factor FOXO3: A Key Regulator in Aging-Related Vascular Diseases
Longevity Factor FOXO3: A Key Regulator in Aging-Related Vascular Diseases. Yan Zhao, et al. Front Cardiovasc Med. 2021;8:778674. PMC8733402, F1

FOXO3 is an integrator of multiple signaling pathways to maintain vascular homeostasis. Under normal conditions, FOXO3 is inactive due to the negative regulation by IIS-PI3K-Akt pathway. Akt phosphorylates FOXO3 at three highly conserved residues T32, S253, and S315, thereby establishing docking sites for the chaperone protein 14-3-3 and preventing it from re-entering the nucleus. PTEN antagonizes the effect of PI3K and induces FOXO3 activation. When cells are exposed to stress, including growth factor deprivation, metabolic stress, and oxidative stress, FOXO3 translocates into the nucleus and exhibits increased transcriptional activity. FOXO3 regulates a number of cellular processes, including apoptosis, autophagy, oxidative resistance, and metabolism, all of which are involved in the pathological process of vascular aging.

Candidate Homo sapiens genes, from OCR of the figure and alias matching: MTOR, IGF1, FOXO3, INS, INSR, PTEN
Candidate Mus musculus genes, from OCR of the figure and alias matching: Mtor, tor, Foxo3, Insr, Pten
